Ortholog: TMEM199 family protein
KEGG ortholog K23542
Symbol: TMEM199

Diseases
  Congenital disorders of glycosylation type II (H00119)

Functional classification
  KEGG Orthology (KO) > Brite Hierarchies > Protein families: genetic information processing > Membrane trafficking
  Membrane trafficking > Endosome - Golgi transport > Others > Others

Genes in model organisms
  Homo sapiens (human): VMA12
  Mus musculus (house mouse): Vma12
  Drosophila melanogaster (fruit fly): CG7071
  Caenorhabditis elegans (nematode): F09E5.11
  Saccharomyces cerevisiae (budding yeast): VPH2
  Rattus norvegicus (rat): Vma12
  Danio rerio (zebrafish): vma12

Cross-references
  TC: 9.B.206

References
  Miles AL et al. The vacuolar-ATPase complex and assembly factors, TMEM199 and CCDC115, control HIF1alpha prolyl hydroxylation by regulating cellular iron levels. Elife 6:e22693 (2017) doi:10.7554/eLife.22693
